Kinase or kinase group: MAPK14 (mitogen-activated protein kinase 14)
Species: Mus musculus
Database: Phospho.ELM

Substrates and sites (1):
- Stat4 (signal transducer and activator of transcription 4): S722 PQSPSDLLPMSPSAYAVLREN; PMID 10961885
